bacteriochlorophyll a biosynthesis

Organisms with evidence: Arabidopsis thaliana, Chlorobaculum tepidum, Synechocystis sp. PCC 6803, Chlorobaculum tepidum TLS, Rhodobacter capsulatus, Cereibacter sphaeroides
Source: MetaCyc
The source copy stores no step order; order and directions below are inferred from shared metabolites.

Steps:
1. 3,8-divinyl chlorophyllide a + NADPH + H+ => chlorophyllide a + NADP+ (EC 1.3.1.75; RXN-5286)
   enzyme: 3,8-divinyl-chlorophyllide 8-vinyl reductase [Arabidopsis thaliana], encoded by DVR (At5g18660)
   enzyme: 3,8-divinyl chlorophyllide a 8-vinyl-reductase (NADPH) [Chlorobaculum tepidum], encoded by bciA (Q8KDI7); cofactors: Mg2+
2. 3,8-divinyl chlorophyllide a + 2 reduced ferredoxin [iron-sulfur] cluster + 2 H+ => chlorophyllide a + 2 oxidized ferredoxin [iron-sulfur] cluster (EC 1.3.7.13; RXN-17491)
   enzyme: divinyl chlorophyllide a 8-vinyl-reductase (ferredoxin) [Synechocystis sp. PCC 6803], encoded by bciB (P74473); cofactors: FAD, a [4Fe-4S] iron-sulfur cluster
   enzyme: 3,8-divinyl chlorophyllide a 8-vinyl-reductase (ferredoxin) [Chlorobium tepidum], encoded by bchZ (Q8KAN1) + bchY (Q8KBG1) + bchX (Q8KCJ6); cofactors: a [4Fe-4S] iron-sulfur cluster
   enzyme: 3,8-divinyl chlorophyllide a 8-vinyl-reductase (ferredoxin) [Rhodobacter capsulatus], encoded by bchX (RCAP_rcc00687) + bchY (RCAP_rcc00688) + bchZ (RCAP_rcc00689); cofactors: a [4Fe-4S] iron-sulfur cluster
3. chlorophyllide a + H2O => 3-devinyl-3-(1-hydroxyethyl)chlorophyllide a (EC 4.2.1.165; RXN-8785)
   enzyme: chlorophyllide hydratase [Rhodobacter capsulatus], encoded by bchF (RCAP_rcc00666)
   follows step 1
4. 3-devinyl-3-(1-hydroxyethyl)chlorophyllide a + ATP + 2 reduced ferredoxin [iron-sulfur] cluster + H2O + H+ => 3-deacetyl-3-(1-hydroxyethyl)bacteriochlorophyllide a + ADP + 2 oxidized ferredoxin [iron-sulfur] cluster + phosphate (EC 1.3.7.15; RXN-8786)
   enzyme: 3-hydroxyethyl-chlorophyllide a reductase [Cereibacter sphaeroides], encoded by bchZ (RHOS4_18660) + bchY (RHOS4_18670) + bchX (RHOS4_18680)
   enzyme: 3-hydroxyethylchlorophyllide a reductase [Chlorobium tepidum], encoded by bchZ (Q8KAN1) + bchY (Q8KBG1) + bchX (Q8KCJ6); cofactors: an oxidized unknown electron carrier
   enzyme: 3-hydroxyethylchlorophyllide a reductase [Rhodobacter capsulatus], encoded by bchX (RCAP_rcc00687) + bchY (RCAP_rcc00688) + bchZ (RCAP_rcc00689); cofactors: an oxidized unknown electron carrier
5. chlorophyllide a + ATP + H2O + 2 reduced ferredoxin [iron-sulfur] cluster + H+ => 3-deacetyl-3-vinylbacteriochlorophyllide a + ADP + phosphate + 2 oxidized ferredoxin [iron-sulfur] cluster (EC 1.3.7.15; RXN-8792)
   enzyme: chlorophyllide a reductase [Rhodobacter capsulatus], encoded by bchX (RCAP_rcc00687) + bchY (RCAP_rcc00688) + bchZ (RCAP_rcc00689); cofactors: a [4Fe-4S] iron-sulfur cluster
   enzyme: chlorophyllide a reductase [Cereibacter sphaeroides], encoded by bchZ (RHOS4_18660) + bchY (RHOS4_18670) + bchX (RHOS4_18680)
   enzyme: chlorophyllide a reductase [Chlorobium tepidum], encoded by bchZ (Q8KAN1) + bchY (Q8KBG1) + bchX (Q8KCJ6); cofactors: a [4Fe-4S] iron-sulfur cluster
   follows step 1, 2
6. 3-deacetyl-3-vinylbacteriochlorophyllide a + H2O => 3-deacetyl-3-(1-hydroxyethyl)bacteriochlorophyllide a (EC 4.2.1.165; RXN-8793)
   enzyme: 3-vinyl bacteriochlorophyllide a hydratase [Rhodobacter capsulatus], encoded by bchF (RCAP_rcc00666)
7. 3-deacetyl-3-(1-hydroxyethyl)bacteriochlorophyllide a + NAD+ => bacteriochlorophyllide a + NADH + H+ (EC 1.1.1.396; RXN-8787)
   enzyme: 2-desacetyl-2-hydroxyethyl bacteriochlorophyllide a dehydrogenase [Rhodobacter capsulatus], encoded by bchC (P0CY54)
   follows step 4
8. 3-devinyl-3-(1-hydroxyethyl)chlorophyllide a + NAD+ => 3-acetyl-3-devinylchlorophyllide a + NADH + H+ (EC 1.1.1.396; RXN-17424)
   enzyme: 3-hydroxyethyl-bacteriochlorophyllide a dehydrogenase [Rhodobacter capsulatus], encoded by bchC (P0CY54)
   follows step 3
9. 3-acetyl-3-devinylchlorophyllide a + ATP + 2 reduced ferredoxin [iron-sulfur] cluster + H2O + H+ => bacteriochlorophyllide a + ADP + 2 oxidized ferredoxin [iron-sulfur] cluster + phosphate (EC 1.3.7.15; RXN-17425)
   enzyme: 3-acetyl-chlorophyllide a reductase [Chlorobium tepidum], encoded by bchZ (Q8KAN1) + bchY (Q8KBG1) + bchX (Q8KCJ6); cofactors: a [4Fe-4S] iron-sulfur cluster
   enzyme: 3-acetyl-chlorophyllide a reductase [Rhodobacter capsulatus], encoded by bchX (RCAP_rcc00687) + bchY (RCAP_rcc00688) + bchZ (RCAP_rcc00689); cofactors: a [4Fe-4S] iron-sulfur cluster
   enzyme: 3-acetyl-chlorophyllide a reductase [Cereibacter sphaeroides], encoded by bchZ (RHOS4_18660) + bchY (RHOS4_18670) + bchX (RHOS4_18680)
10. bacteriochlorophyllide a + geranylgeranyl diphosphate + H+ => geranylgeranyl bacteriochlorophyllide a + diphosphate (EC 2.5.1.133; RXN-8788)
   enzyme: bacteriochlorophyll a synthase [Rhodobacter capsulatus], encoded by bchG (RCAP_rcc00671); located in membrane
   follows step 7
11. geranylgeranyl bacteriochlorophyllide a + NADPH + H+ => phyta-2,10,14-trienyl bacteriochlorophyllide a + NADP+ (RXN-8789)
   enzyme: geranylgeranyl-bacteriochlorophyll a reductase [Rhodobacter capsulatus], encoded by bchP (RCAP_rcc00673)
12. phyta-2,10,14-trienyl bacteriochlorophyllide a + NADPH + H+ => phyta-2,14-dienyl bacteriochlorophyllide a + NADP+ (RXN-8790)
   enzyme: dihydrogeranylgeranyl-bacteriochlorophyll a reductase [Rhodobacter capsulatus], encoded by bchP (RCAP_rcc00673)
13. phyta-2,14-dienyl bacteriochlorophyllide a + NADPH + H+ => bacteriochlorophyll a + NADP+ (RXN-8791)
   enzyme: tetrahydrogeranylgeranyl-bacteriochlorophyll a reductase [Rhodobacter capsulatus], encoded by bchP (RCAP_rcc00673)

Genes (10): DVR, bciA, bciB, bchZ, bchY, bchX, bchF, bchC, bchG, bchP

Identifier: PWY-5526
Pathway class: Chlorophyll Biosynthesis
Part of: superpathway of bacteriochlorophyll a biosynthesis
Expected taxonomic range: Roseateles; Sphingomonadales; Rhodobacterales; Rhizobiales; Chlorobiaceae; Chromatiaceae; Rhodospirillales
